Oxidized-cytochromes-c553 (cpd27756) in ModelSEED biochemistry

formula C34H32FeN4O4R2S2, charge -1; SMILES *SC(C)C1=C(C)C2=[N+]3C1=Cc1c(C)c(CCC(=O)[O-])c4[n]1[Fe-]31[n]3c(c(C)c(C(C)S*)c3=C2)=CC2=[N+]1C(=C4)C(CCC(=O)[O-])=C2C

Synonyms: a ferricytochrome c-553; an oxidized cytochrome c-553

MetaCyc Oxidized-cytochromes-c553

Consumed in:
- D-Lactate + 2 Oxidized-cytochromes-c553 <=> Pyruvate + 2 H+ + 2 Reduced-cytochromes-c553 (rxn16894, EC 1.1.2.5)
- Formate + Oxidized-cytochromes-c553 <=> CO2 + H+ + Reduced-cytochromes-c553 (rxn17203, EC 1.2.2.3)
- Formate + 2 Oxidized-cytochromes-c553 <=> CO2 + H+ + 2 Reduced-cytochromes-c553 (rxn43872, EC 1.17.2.3)